A human gene variant entry

Variations:
  mutations; OmimVar: 163970

Networks:
  Neuroactive ligand signaling (nt06544)

Diseases:
  Orthostatic intolerance (H01031)

This variant is SLC6A2 mutation.
KEGG variant 6530v1, Homo sapiens
Type: Loss of function
Gene: SLC6A2  sodium-dependent noradrenaline transporter isoform 2

References:
  Shannon JR et al. Orthostatic intolerance and tachycardia associated with norepinephrine-transporter deficiency. N Engl J Med 342:541-9 (2000) PMID:10684912
